Eyes absent homolog 3 (gene EYA3, UniProt Q99504, HMDBP08722, locus 1p36)

Organism: Homo sapiens
EC: 3.1.3.48
Location: Nucleus; Cytoplasm
General function: Involved in catalytic activity
Specific function: Tyrosine phosphatase that specifically dephosphorylates 'Tyr-142' of histone H2AX (H2AXY142ph). 'Tyr-142' phosphorylation of histone H2AX plays a central role in DNA repair and acts as a mark that distinguishes between apoptotic and repair responses to genotoxic stress. Promotes efficient DNA repair by dephosphorylating H2AX, promoting the recruitment of DNA repair complexes containing MDC1. Its function as histone phosphatase probably explains its role in transcription regulation during organogenesis. Coactivates SIX1, and seems to coactivate SIX2, SIX4 and SIX5. The repression of precursor cell proliferation in myoblasts by SIX1 is switched to activation through recruitment of EYA3 to the SIX1-DACH1 complex and seems to be dependent on EYA3 phosphatase activity (By similarity). May be involved in development of the eye.
Domains: Hydrolase (PF00702)

Reactions:
Protein tyrosine phosphate + Water = protein tyrosine + Phosphate (experimental data)

Associated metabolites:
Magnesium; Phosphate; Water

Gene Ontology:
Biological process: histone dephosphorylation; double-strand break repair; response to ionizing radiation; positive regulation of DNA repair; anatomical structure morphogenesis; regulation of transcription, DNA-dependent; visual perception; transcription, DNA-dependent; multicellular organismal development
Cellular component: transcription factor complex; nucleus; cytoplasm
Function: catalytic activity
Molecular function: metal ion binding; chromatin binding; protein tyrosine phosphatase activity; protein tyrosine/serine/threonine phosphatase activity
Process: multicellular organismal process; multicellular organismal development; metabolic process

References:
PMID 14702039, PMID 16710414, PMID 19413330, PMID 17525332, PMID 19234442, PMID 9020840, PMID 9049631, PMID 9887327, PMID 19351884